MNXR178504: RXN0-6506.c

Reaction: EG12385-MONOMER (MNXM511693) + MONOMER0-4194 (MNXM570888) = MONOMER0-4189 (MNXM570887) + RCSC-MONOMER (MNXM681077)
Not balanced or not checked.
Compounds:
- EG12385-MONOMER (MNXM511693; seedM:cpd29239)
- MONOMER0-4194 (MNXM570888; seedM:cpd29391)
- MONOMER0-4189 (MNXM570887; seedM:cpd29390)
- RCSC-MONOMER (MNXM681077; seedM:cpd29555)

The same reaction in each source database:
- ModelSEED rxn28766 (RXN0-6506.c): EG12385-MONOMER + MONOMER0-4194 = MONOMER0-4189 + RCSC-MONOMER
